Organism: Homo sapiens

Regulation collected from pathway and interaction resources:
CDK5 (Cyclin-dependent kinase 5) activates [this gene product] [SIGNOR, Sparser; PMID 30237421]
AR (Androgen receptor) regulates transcription of [this gene product] [HTRIdb; PMID 20610535]
TRIM28 (Transcription intermediary factor 1-beta) regulates transcription of [this gene product] [PAZAR; PMID 17542650]
hsa-miR-122a;hsa-miR-122 targets the mRNA of [this gene product] [miRTarBase; PMID 23793894]
hsa-miR-142-3p targets the mRNA of [this gene product] [miRTarBase; PMID 31921386]
Phosphorylation at Ser108 by CDK5 [SIGNOR, Sparser; PMID 30237421]
Binding partners, no direction known: ACTB [HPRD, SPIKE; PMID 11563969, 16189514]; TPRN [HINT, IntAct; PMID 33961781, 32296183]

Intercellular roles and location: intracellular, plasma membrane, transmembrane

Target: CLIC4
Identifier: Q9Y696
Protein name: Chloride intracellular channel protein 4